iLF82_1304: Transport, Outer Membrane
Organism: Escherichia coli LF82
43 reactions and 23 genes.

1. 1,4-alpha-D-glucan transport via diffusion (extracellular to periplasm) irreversible, EC 2.4.1.161
   1,4-alpha-D-glucan [extracellular space] -> 1,4-alpha-D-glucan [periplasm]
   Genes: lamB

2. N-acetylneuraminate transport via diffusion (extracellular to periplasm)
   N-Acetylneuraminate [extracellular space] <-> N-Acetylneuraminate [periplasm]
   Genes: nanC or ompF or ompC

3. Adenosylcobalimin transport via ton system (extermal)
   Adenosylcobalamin [extracellular space] + H+ [periplasm] -> Adenosylcobalamin [periplasm] + H+ [cytosol]
   Genes: btuB and (tonB and exbD and exbB)

4. Adenosine transport via diffusion (extracellular to periplasm)
   Adenosine [extracellular space] <-> Adenosine [periplasm]
   Genes: tsx

5. Cobinamide transport via ton system (extermal)
   Cobinamide [extracellular space] + H+ [periplasm] -> Cobinamide [periplasm] + H+ [cytosol]
   Genes: btuB and (tonB and exbD and exbB)

6. Cob(1)alamin transport via ton system (extermal)
   Cob(I)alamin [extracellular space] + H+ [periplasm] -> Cob(I)alamin [periplasm] + H+ [cytosol]
   Genes: btuB and (tonB and exbD and exbB)

7. Chloramphenicol transport via TolC system
   Chloramphenicol [periplasm] + H+ [periplasm] -> Chloramphenicol [extracellular space] + H+ [cytosol]
   Genes: acrA and acrD and tolC

8. Copper transport out via proton antiport
   Cu+ [cytosol] + H+ [extracellular space] -> Cu+ [extracellular space] + H+ [cytosol]
   Genes: cusC and cusF and cusB and cusA

9. Coprogen transport via ton system (extracellular)
   Coprogen [extracellular space] + H+ [periplasm] -> Coprogen [periplasm] + H+ [cytosol]
   Genes: fhuE and (tonB and exbD and exbB)

10. Deoxyadenosine transport via diffusion (extracellular to periplasm)
   Deoxyadenosine [extracellular space] <-> Deoxyadenosine [periplasm]
   Genes: tsx

11. Deoxycytidine transport via diffusion (extracellular to periplasm)
   Deoxycytidine [extracellular space] <-> Deoxycytidine [periplasm]
   Genes: tsx

12. Fatty acid (dodecanoate) transport via facilitated irreversible diffusion (extracellular to periplasm)
   Dodecanoate (n-C12:0) [extracellular space] -> Dodecanoate (n-C12:0) [periplasm]
   Genes: fadL

13. Doxorubicin transport via TolC system
   Doxorubicin [periplasm] + H+ [periplasm] -> Doxorubicin [extracellular space] + H+ [cytosol]
   Genes: acrA and acrD and tolC

14. Deoxyuridine transport via diffusion (extracellular to periplasm)
   Deoxyuridine [extracellular space] <-> Deoxyuridine [periplasm]
   Genes: tsx

15. Ferric 2,3-dihydroxybenzoylserine transport via ton system (extracellular)
   Ferric 2,3-dihydroxybenzoylserine [extracellular space] + H+ [periplasm] -> Ferric 2,3-dihydroxybenzoylserine [periplasm] + H+ [cytosol]
   Genes: (fiu and (tonB and exbD and exbB)) or (cirA and (tonB and exbD and exbB))

16. Fusidic acid transport via TolC system
   Fusidic acid [periplasm] + H+ [periplasm] -> Fusidic acid [extracellular space] + H+ [cytosol]
   Genes: acrA and acrD and tolC

17. Fe-enterobactin transport via ton system (extracellular)
   Fe-enterobactin [extracellular space] + H+ [periplasm] -> Fe-enterobactin [periplasm] + H+ [cytosol]
   Genes: fepA and (tonB and exbD and exbB)

18. Aerobactin secretion (to extracellular)
   Aerobactin minus Fe3 [periplasm] + H+ [periplasm] -> Aerobactin minus Fe3 [extracellular space] + H+ [cytosol]

19. Aerobactin transport via ton system (extracellular)
   Aerobactin [extracellular space] + H+ [periplasm] -> Aerobactin [periplasm] + H+ [cytosol]

20. Glucose transport via diffusion (extracellular to periplasm)
   D-Glucose [extracellular space] -> D-Glucose [periplasm]
   Genes: lamB

21. Guanine transport via diffusion (extracellular to periplasm)
   Guanine [extracellular space] <-> Guanine [periplasm]
   Genes: tsx

22. Hexadecanoate transport via facilitated irreversible diffusion (extracellular to periplasm)
   Hexadecanoate (n-C16:0) [extracellular space] -> Hexadecanoate (n-C16:0) [periplasm]
   Genes: fadL

23. Hexadecenoate transport via facilitated irreversible diffusion (extracellular to periplasm)
   Hexadecenoate (n-C16:1) [extracellular space] -> Hexadecenoate (n-C16:1) [periplasm]
   Genes: fadL

24. Inosine transport via diffusion (extracellular to periplasm)
   Inosine [extracellular space] <-> Inosine [periplasm]
   Genes: tsx

25. Maltohexaose transport via diffusion (extracellular to periplasm) irreversible
   Maltohexaose [extracellular space] -> Maltohexaose [periplasm]
   Genes: lamB

26. MaltopentaoseMaltotriose transport via diffusion (extracellular to periplasm) irreversible
   Maltopentaose [extracellular space] -> Maltopentaose [periplasm]
   Genes: lamB

27. Maltotriose transport via diffusion (extracellular to periplasm) irreversible
   Maltotriose [extracellular space] -> Maltotriose [periplasm]
   Genes: lamB

28. MaltotetraoseMaltotriose transport via diffusion (extracellular to periplasm) irreversible
   Maltotetraose [extracellular space] -> Maltotetraose [periplasm]
   Genes: lamB

29. MaltoseMaltotriose transport via diffusion (extracellular to periplasm) irreversible
   Maltose [extracellular space] -> Maltose [periplasm]
   Genes: lamB

30. Minocycline transport via TolC system
   H+ [periplasm] + Minocycline [periplasm] -> H+ [cytosol] + Minocycline [extracellular space]
   Genes: acrA and acrD and tolC

31. Myo-inositol phosphate transport via diffusion (extracellular to periplasm)
   Myo-Inositol hexakisphosphate [extracellular space] -> Myo-Inositol hexakisphosphate [periplasm]

32. Octadecanoate transport via facilitated irreversible diffusion (extracellular to periplasm)
   Octadecanoate (n-C18:0) [extracellular space] -> Octadecanoate (n-C18:0) [periplasm]
   Genes: fadL

33. Octadecenoate (n-C18:1) transport via facilitated irreversible diffusion (extracellular to periplasm)
   Octadecenoate (n-C18:1) [extracellular space] -> Octadecenoate (n-C18:1) [periplasm]
   Genes: fadL

34. Protoheme transport irreversible out via diffusion (periplasm to extracellular)
   Protoheme [periplasm] -> Protoheme [extracellular space]

35. Tetradecanoate transport via facilitated irreversible diffusion (extracellular to periplasm)
   Tetradecanoate (n-C14:0) [extracellular space] -> Tetradecanoate (n-C14:0) [periplasm]
   Genes: fadL

36. Tetradecenoate transport via facilitated irreversible diffusion (extracellular to periplasm)
   Tetradecenoate (n-C14:1) [extracellular space] -> Tetradecenoate (n-C14:1) [periplasm]
   Genes: fadL

37. Tetracycline transport via TolC system
   H+ [periplasm] + Tetracycline [periplasm] -> H+ [cytosol] + Tetracycline [extracellular space]
   Genes: acrA and acrD and tolC

38. Uridine transport via diffusion (extracellular to periplasm)
   Uridine [extracellular space] <-> Uridine [periplasm]
   Genes: tsx

39. 4-hydroxyphenylacetate transport via diffusion (extracellular to periplasm)
   4-Hydroxyphenylacetate [extracellular space] <-> 4-Hydroxyphenylacetate [periplasm]
   Genes: phoE or ompF or ompN or ompC

40. Novobiocin transport via diffusion (extracellular to periplasm)
   Novobiocin [extracellular space] <-> Novobiocin [periplasm]
   Genes: none (spontaneous)

41. Novobiocin transport via TolC system
   H+ [periplasm] + Novobiocin [periplasm] -> H+ [cytosol] + Novobiocin [extracellular space]
   Genes: acrA and acrD and tolC

42. Rifampin transport via diffusion (extracellular to periplasm)
   Rifampin [extracellular space] <-> Rifampin [periplasm]
   Genes: none (spontaneous)

43. Rifampin transport via TolC system
   H+ [periplasm] + Rifampin [periplasm] -> H+ [cytosol] + Rifampin [extracellular space]
   Genes: acrA and acrD and tolC

Genes: lamB, nanC, ompF, ompC, btuB, tonB, exbD, exbB, tsx, acrA, acrD, tolC, cusC, cusF, cusB, cusA, fhuE, fadL, fiu, cirA, fepA, phoE, ompN